YPR063C (SGD:S000006267)
Organism: Saccharomyces cerevisiae S288C
Type: Gene Ontology causal activity model

Annotated activities:
- YPR063C has no recorded biological process [no data found: GO_REF:0000015]
- YPR063C has no recorded molecular function [no data found: GO_REF:0000015]
Other statements:
- YPR063C (located in endoplasmic reticulum) [high throughput direct assay: PMID 14562095]